SynGO synapse annotation of Lrrc4c
Organism: Mus musculus
Type: Gene Ontology causal activity model
Rationale: LRRC4C KO mice showed impaired post-tetanic depression (PTD) in hippocampus MPP-DG pathway.. Experimental description: Materials and Methods Electrophysiology. Mice were deeply anesthetized with halothane (Takeda) and killed by decapitation.

Annotated activities:
1. activity of Lrrc4c [field potential recording, knockout: PMID 25411505]
   part of: modulation of chemical synaptic transmission (occurs in glutamatergic synapse (part of hippocampal formation)) [PMID 25411505]

Gene products: Lrrc4c